NACA: innate immunity interactions
Curated in InnateDB. Organism: Homo sapiens.

- Complex of 6 interactors (physical association). anti tag coimmunoprecipitation, epithelial cell, embryonic kidney cell line, PMID 21903422
- ISG15 interacts with NACA (physical association). affinity chromatography technology, PMID 16009940; unspecified method, epithelial cell, cervical cancer cell line, PMID 16009940